Pathway figure: Heat Stress and Lipopolysaccharide Stimulation of Chicken Macrophage-Like Cell Line Activates Expression of Distinct Sets of Genes
Paper: Heat Stress and Lipopolysaccharide Stimulation of Chicken Macrophage-Like Cell Line Activates Expression of Distinct Sets of Genes. Anna Slawinska, et al. PLoS One. 2016;11(10):e0164575. PMC5063343, F5
Candidate Homo sapiens genes, from OCR of the figure and alias matching: TLR4, IL12B, RB1CC1, LITAF, HSPA14, IL18, TRAF6, IFNG, DNAJA4, CD40, HSPA2, HSF2, CCL4, CASP9, JUN, DNAJB6, CASP3, HSPH1

Caption: (A) The complete network showing interaction between genes at 0 hours after LPS under heat stress treatment. Highly connected hubs includes CASP9, IL18, IFNB, IL8, and iNOS. There appears to be a small cluster of genes related to apoptotic pathway formed near the top of the network. (B) Cluster 2 from MCODE network clustering algorithm showing the interaction between IL8, IL18, TLR4, TRAF6, CD40, IFNB, IFNG, and CASP9. The cluster shows interaction between multiple mechanisms during response to LPS stimulation under heat stress. Interesting to note once again the additional interaction with the CASP9/CASP3 apoptotic pathway.
